Genes that contain the 100 most differentially methylated CpG sites between normal and lung cancer tissue samples (p-value < 0.005)
Identification of a small optimal subset of CpG sites as bio-markers from high-throughput DNA methylation profiles. Hailong Meng, et al. BMC Bioinformatics. 2008;9:457-457. PMC2613930, F4

Pathway analysis of genes that contain the 100 most differentially methylated CpG sites between normal and lung cancer tissue samples (p-value < 0.005). Genes that do not connect to other genes are not shown in this figure.

Text mining of the figure suggests these Homo sapiens genes: HOXA11, MYOD1, IGF2-AS, NPY, CD2, IGF2, SFTPA1, MAGEA1, PTPN6, TNF, CHGA, TP73, PENK, MOS, CFTR, WT1, HTR2A, NUCLEOLIN, POMC, TERT, NEFL, GALR1
